RXRA: innate immunity interactions
Curated in InnateDB. Organism: Homo sapiens.

RXRA physically associates with BIRC3 promoter (physical association; BIRC3 DNA). chromatin immunoprecipitation assay, epithelial cell, medullary breast carcinoma cell, PMID 20102612
RXRA physically associates with IGHE promoter (physical association; IGHE DNA). chromatin immunoprecipitation assay, B cell, peripheral blood mononuclear cell, PMID 20926124
RXRA physically associates with RARB promoter (physical association; RARB DNA). chromatin immunoprecipitation assay, epithelial cell, medullary breast carcinoma cell, PMID 20102612
RXRA physically associates with STAT1 (physical association). pull down, epithelial cell, embryonic kidney cell line, PMID 21988832
RXRA physically associates with TRPV4 promoter (physical association; TRPV4 DNA). chromatin immunoprecipitation assay, B cell, peripheral blood mononuclear cell, PMID 20926124
VDR physically associates with RXRA (physical association). coimmunoprecipitation, epithelial cell, colorectal adenocarcinoma cell line, PMID 12036952
VDR physically associates with RXRA (physical association). coimmunoprecipitation, epithelial cell, colorectal adenocarcinoma cell line, PMID 16357103
VDR physically associates with RXRA (physical association). electrophoretic mobility shift assay, PMID 15829977
VDR physically associates with RXRA (physical association). pull down, PMID 12529369
VDR physically associates with RXRA (physical association). two hybrid, PMID 12529369
VDR physically associates with RXRA (physical association). two hybrid, PMID 15604093
VDR physically associates with RXRA (physical association). two hybrid, epithelial cell, embryonic kidney cell line, PMID 9878542